LPS lipid A biosynthesis in Salmonella enteritidis PT4 (strain P125109)

Class: Bacterial outer membrane biogenesis

Member: Bifunctional protein GlmU, gene glmU (SEN3676), UniProt B5QUS1, EC 2.7.7.23, 2.3.1.157
  alpha-D-glucosamine 1-phosphate + acetyl-CoA = N-acetyl-alpha-D-glucosamine 1-phosphate + CoA + H(+) [RHEA:13725]
  N-acetyl-alpha-D-glucosamine 1-phosphate + UTP + H(+) = UDP-N-acetyl-alpha-D-glucosamine + diphosphate [RHEA:13509]
  Cofactors: Mg(2+)
  Location: Cytoplasm
  Evidence for the pathway: by sequence model
